microRNA: hsa-miR-193a-5p
Species: Homo sapiens
Database: DIANA-TarBase

Experimentally supported targets (61):
ACO1, ACTG1, ADNP, AHCTF1, AHNAK, ANXA11, AXL, BIRC6, BTG1, CASP4, CAVIN1, CCT7, CDK12, CDK2AP1, CNOT4, DUSP10, EMP1, FADS1, FSTL1, FYN, GOPC, GRAMD2B, GTPBP1, INTS4, JOSD1,
KBTBD8, KEAP1, KLF16, MCMBP, MKNK2, NME2, NRG1, NUFIP2, NUP188, OAZ1, PDCD1LG2, PPP2R5C, PRR14L, PRRC2C, RGS4, RPL3, RUNX1, SENP5, SON, SPAG7, TAPBP, THY1, TMEM200A, TNFSF9, TPM4,
TRIP12, TTLL11, TTLL4, TUBA1A, VCP, WDFY1, ZC3H14, ZC3H7B, ZFP36L2, ZNF134, ZNF460
